MNXR192704: reaction in the MetaNetX namespace

Reaction: CTP (MNXM1103718) + 5-N-Acetyl-7-N-(D-alanyl)-legionaminic acid (MNXM1130086) + H(+) (MNXM1) = CMP-5-N-acetyl-7-N-(D-alanyl)-legionaminic acid (MNXM1130087) + diphosphate (MNXM11)
Mass and charge balanced.
Compounds:
- CTP (MNXM1103718; chebi:37563), C9H12N3O14P3, charge -4, SMILES NC1=NC(=O)N([C@@H]2O[C@H](COP(=O)([O-])OP(=O)([O-])OP(=O)([O-])[O-])[C@@H](O)[C@H]2O)C=C1
- 5-N-Acetyl-7-N-(D-alanyl)-legionaminic acid (MNXM1130086; keggC:C22250), C14H25N3O8, charge 0, SMILES CC(=O)N[C@H]1[C@H]([C@H](NC(=O)[C@@H](C)N)[C@@H](C)O)O[C@](O)(C(=O)O)C[C@@H]1O
- H(+) (MNXM1; mnx:PROTON), H, charge 1, SMILES [H+]
- CMP-5-N-acetyl-7-N-(D-alanyl)-legionaminic acid (MNXM1130087; keggC:C22251), C23H37N6O15P, charge 0, SMILES CC(=O)N[C@H]1[C@H]([C@H](NC(=O)[C@@H](C)N)[C@@H](C)O)O[C@](OP(=O)(O)OC[C@H]2O[C@@H](N3C=CC(N)=NC3=O)[C@H](O)[C@@H]2O)(C(=O)O)C[C@@H]1O
- diphosphate (MNXM11; chebi:33019), HO7P2, charge -3, SMILES [H]OP(=O)([O-])OP(=O)([O-])[O-]
EC numbers: 2.7.7.-

The same reaction in each source database:
- KEGG R12562: 5-N-Acetyl-7-N-(D-alanyl)-legionaminic acid + CTP <=> CMP-5-N-acetyl-7-N-(D-alanyl)-legionaminic acid + Diphosphate
